Pathway: N(7)-methylguanine-tRNA biosynthesis
Organism: Aspergillus oryzae (strain ATCC 42149 / RIB 40) (Yellow koji mold)

Class: tRNA modification

Member: tRNA (guanine-N(7)-)-methyltransferase, gene trm8, UniProt Q2UU72, EC 2.1.1.33
  guanosine(46) in tRNA + S-adenosyl-L-methionine = N(7)-methylguanosine(46) in tRNA + S-adenosyl-L-homocysteine [RHEA:42708]
  Location: Nucleus
  Evidence for the pathway: by sequence model
Member: tRNA (guanine-N(7)-)-methyltransferase non-catalytic subunit trm82, gene trm82, UniProt Q2UKH7
  Location: Nucleus
  Function: Required for the formation of N(7)-methylguanine at position 46 (m7G46) in tRNA. In the complex, it is required to stabilize and induce conformational changes of the catalytic subunit.
  Evidence for the pathway: by sequence model
